Reaction: Geraniol <=> beta-Skytanthine
KEGG reaction R08501

Equation
Geraniol <=> beta-Skytanthine

Compounds
Geraniol (C01500, C10H18O)
beta-Skytanthine (C09987, C11H21N)

Substrate-product pairs
Geraniol / beta-Skytanthine (RC02191)

Pathways
Biosynthesis of secondary metabolites (map01110)

Comment
multi-step reaction
incomplete reaction
